Pathway figure: Maturation and secretion of IL-1B requires two signals
Paper: Unified Modeling of Familial Mediterranean Fever and Cryopyrin Associated Periodic Syndromes. Yasemin Bozkurt, et al. Comput Math Methods Med. 2015;2015:893507. PMC4464681, Figure 4
Text mining of the figure suggests these Homo sapiens genes: TLR2, TLR3, CASP4, CASP7, TLR5, CASP8, CASP12, TLR7, P2RX7, CARD8, CASP2, IL1A, TLR4, CASP1, TLR10, CASP5, CASP6, TPPP3, CASP9, TLR6, IL16, TLR8, IL1B, CASP10, TLR1, CASP14, EXOSC3, CASP3, NFKB1, TLR9

Caption: Maturation and secretion of IL-1β requires two signals. Binding of ligand (PAMP or IL-1β) to TLR (1) activates NF-κB pathway (2). NF-κB signaling results in proIL-1β transcription and secretion (3 and 4). Binding of ATP to the P2X7 receptor is considered as the activation signal (5) which causes K+ efflux (6) and subsequently a decrease in intracellular K+ concentration (7). Together with PAMP or DAMP, fall in K+ acts as the initiator of the inflammasome formation (7). ProIL-1β is cleaved by the product of the inflammasome, Caspase 1 (8a). However, Caspase 1 is not the only protease that can cleave proIL-1β (8b). Mature IL-1β is secreted and inflammation process is then started (9). Dashed path shows the positive feedback relationship between the free IL-1β (I) and bound IL-1β (R).
